# MTOR
Type: protein
Organism: Homo sapiens
Identifier: P42345
Protein name: Serine/threonine-protein kinase mTOR

Targets:
1. MTOR up-regulates Myotube_hypertrophy (phenotype) (indirect). PMID 22179044
2. MTOR up-regulates Neurogenesis (phenotype) (indirect). PMID 29789464
3. MTOR up-regulates Proliferation (phenotype) (indirect). PMID 15829723, PMID 20508131
4. MTOR is a component of mTORC1 (complex). PMID 25628925
5. MTOR is a component of mTORC2 (complex). PMID 25628925
6. MTOR up-regulates the activity of ACLY by phosphorylation at Ser455. PMID 27015560
7. MTOR up-regulates the activity of AKT (protein family) by phosphorylation at Ser473; acting in mTORC2. PMID 21592956, PMID 15718470
8. MTOR up-regulates the activity of AKT1 by phosphorylation at Ser473; acting in mTORC2. PMID 21157483, PMID 21592956, PMID 15718470
9. MTOR up-regulates the activity of CLIP1 by phosphorylation. PMID 12742166
10. MTOR up-regulates the activity of DNM1L by phosphorylation at Ser616. PMID 34535949
11. MTOR up-regulates EIF4EBP3 by phosphorylation. PMID 14967450
12. MTOR up-regulates the activity of ELP1 by phosphorylation at Ser1174. PMID 29925953
13. MTOR up-regulates the activity of ESR1 by phosphorylation. PMID 26522726
14. MTOR up-regulates GRB10 by phosphorylation; acting in mTORC1. PMID 21659604
15. MTOR up-regulates the activity of IGF1R by phosphorylation. PMID 26584640
16. MTOR up-regulates the activity of IGF2BP2 by phosphorylation. PMID 29736175
17. MTOR up-regulates the activity of INSR by phosphorylation. PMID 26584640
18. MTOR up-regulates ISCU by phosphorylation at Ser14; acting in mTORC1. PMID 23508953
19. MTOR up-regulates the activity of LARP6 by phosphorylation at Ser409, Ser348. PMID 28112218
20. MTOR up-regulates the activity of MTOR by phosphorylation at Ser2481; acting in mTORC2; target in mTORC2. PMID 10702316, PMID 20022946
21. MTOR up-regulates the activity of NRBF2 by phosphorylation at Ser113, Ser120. PMID 28059666
22. MTOR up-regulates the activity of RPS6K (protein family) by phosphorylation at Thr390. PMID 11914378
23. MTOR up-regulates the activity of RPS6KA2 by phosphorylation. PMID 20602111
24. MTOR up-regulates the activity of RPS6KB1 by phosphorylation at Thr412, Ser434, Ser394, Thr390; acting in mTORC1. PMID 23486913, PMID 17510057, PMID 12782654, PMID 10579915, PMID 11914378, PMID 10567431
25. MTOR up-regulates RPS6KB2 by phosphorylation; acting in mTORC1. PMID 17510057, PMID 23486913
26. MTOR up-regulates the activity of RPS6KB2 by phosphorylation at Ser370, Thr388, Thr228. PMID 11733037
27. MTOR up-regulates the activity of RPTOR by phosphorylation at Ser859, Ser863, Ser855; acting in mTORC1; target in mTORC1. PMID 19346248, PMID 19864431
28. MTOR up-regulates SGK1 by phosphorylation at Ser422; acting in mTORC1, mTORC2. PMID 18925875, PMID 18570873
29. MTOR up-regulates STAT3 by phosphorylation at Ser727. PMID 18691976, PMID 16740698
30. MTOR up-regulates the activity of UVRAG by phosphorylation at Ser571, Ser550. PMID 26139536
31. MTOR down-regulates the activity of AKT1S1 by phosphorylation at Ser183, Ser221, Ser212; acting in mTORC1; target in mTORC1. PMID 17517883, PMID 18372248
32. MTOR down-regulates the activity of AMBRA1 by phosphorylation at Ser52. PMID 23524951
33. MTOR down-regulates the activity of AMOTL2 by phosphorylation at Ser759. PMID 25998128
34. MTOR down-regulates ATG13 by phosphorylation. PMID 19211837
35. MTOR down-regulates the activity of DAP by phosphorylation at Ser51, Ser3. PMID 20537536
36. MTOR down-regulates DEPTOR by phosphorylation at Ser293, Ser299. PMID 22017875
37. MTOR down-regulates the activity of EIF4E by phosphorylation. PMID 35697076
38. MTOR down-regulates the activity of EIF4EBP1 by phosphorylation at Thr36, Ser65, Thr70, Thr45, Ser83, Thr37, Thr46; acting in mTORC1; target in mTORC1. PMID 9465032, PMID 12747827, PMID 10942774, PMID 17510057, PMID 20670887, PMID 9204908, PMID 23486913
39. MTOR down-regulates EIF4EBP2 by phosphorylation. PMID 14967450, PMID 23100465
40. MTOR down-regulates the activity of IRS1 by phosphorylation at Ser307, Ser616, Ser639, Ser636, Ser315, Ser312. PMID 11287630, PMID 9335553
41. MTOR down-regulates MAF1 by phosphorylation at Ser75, Ser60, Ser68; acting in mTORC1. PMID 20516213, PMID 20543138, PMID 20233713
42. MTOR down-regulates the activity of MKNK2 by phosphorylation at Ser74. PMID 32170339
43. MTOR down-regulates the activity of PRKN by phosphorylation at Ser127. PMID 35191952
44. MTOR down-regulates the activity of SIRT1 by phosphorylation at Ser47. PMID 21471201
45. MTOR down-regulates the activity of TFEB by phosphorylation at Ser142, Ser211; acting in mTORC1. PMID 22343943, PMID 22692423
46. MTOR down-regulates the activity of ULK1 by phosphorylation at Ser758; acting in mTORC1. PMID 21383122, PMID 21460634, PMID 19690328
47. MTOR down-regulates ULK2 by phosphorylation. PMID 19211836